# RICTOR (RPTOR independent companion of MTOR complex 2)

Organism: Homo sapiens
Source: UbiBrowser, known E3 ligase substrates

E3 family: RING

Substrates (1):
- SGK1 (serum/glucocorticoid regulated kinase 1): Moreover, as part of a feedback mechanism, phosphorylation of Rictor at T1135 by multiple AGC kinases disrupts the interaction between Rictor and Cullin-1 to impair SGK1 ubiquitination; PMID 20832730
